Thermodynamics of the reactions of glyoxylate dehydrogenase (acylating) (EC 1.2.1.17), NIST TECRDB

glyoxylate(aq) + CoA(aq) + NADP(aq) = oxalyl-CoA(aq) + NADPH(aq)
  Quayle J.R.; Biochem. J.; 87 368 (1963). Method: spectrophotometry. Buffer: phosphate (0.05 mol dm-3).
  - K' 44.7, T 298.15 K, pH 6.8, rating B
  - K' 38.5, T 298.15 K, pH 6.7, rating B
  - K' 73.4, T 298.15 K, pH 6.98, rating B
  - K' 24.3, T 298.15 K, pH 6.6, rating B
  - K' 51.8, T 298.15 K, pH 6.85, rating B